Organism: Bacillus subtilis 168
Source: SubtiWiki

Genes in order:
1. ytpP (BSU_29840): protein deCoAlase
2. ytpQ (BSU_29830): putative alternative coproporphyrinogen III oxidase
3. ytpR (BSU_29820): unknown

Sigma factor: sigA
Activated by: spx

Operon: ytpP to ytpR operon
